OR8U9 (olfactory receptor, family 8, subfamily U, member 9)
Signalling relations curated in SPIKE. Organism: Homo sapiens.

Member of: Olfactory receptors-F8 (family)